MNXR178499: RXN0-6499.c

Reaction: CPLX0-7754 (MNXM507165) + UHPB-MONOMER (MNXM722373) = PHOSPHO-UHPB (MNXM680551) + UHPA-MONOMER (MNXM722372)
Not balanced or not checked.
Compounds:
- CPLX0-7754 (MNXM507165; seedM:cpd29156)
- UHPB-MONOMER (MNXM722373; seedM:cpd29612)
- PHOSPHO-UHPB (MNXM680551; seedM:cpd29525)
- UHPA-MONOMER (MNXM722372; seedM:cpd29611)

The same reaction in each source database:
- ModelSEED rxn28761 (RXN0-6499.c): PHOSPHO-UHPB + UHPA-MONOMER = CPLX0-7754 + UHPB-MONOMER
